SLC6A6 (Homo sapiens): relations recorded in HumanCyc
Pathway Commons derived these pairs by rule from the database's reactions. Any PMIDs belong to those reactions, and may not test the pair.

SLC6A6 catalyses a step that follows the step catalysed by ATP1A1 [PMID 1324004, 2206910, 2430951, 2477373, 2559024, 2838329 and 18 more]; ATP1A2 [PMID 1324004, 2206910, 2430951, 2477373, 2559024, 2838329 and 18 more]; ATP1A3 [PMID 1324004, 2206910, 2430951, 2477373, 2559024, 2838329 and 18 more]; ATP1A4 [PMID 1324004, 2206910, 2430951, 2477373, 2559024, 2838329 and 18 more]; ATP1B1 [PMID 1324004, 2206910, 2430951, 2477373, 2559024, 2838329 and 18 more]; ATP1B2 [PMID 1324004, 2206910, 2430951, 2477373, 2559024, 2838329 and 18 more]; ATP1B3 [PMID 1324004, 2206910, 2430951, 2477373, 2559024, 2838329 and 18 more]; FXYD2 [PMID 2430951, 2477373, 2559024, 2838329, 8010975, 8798450 and 8 more]; NKAIN1; NKAIN2; NKAIN3; NKAIN4; SLC24A2 [PMID 1324004, 2206910, 8010975, 9478004, 10484410, 10662833 and 8 more]; SLC24A3 [PMID 1324004, 2206910, 8010975, 9478004, 10484410, 10662833 and 8 more]; SLC24A4; SLC24A5; SLC8A1; SLC8A2 [PMID 1324004, 2206910, 2484986, 8010975, 12406570, 12719981 and 4 more].
SLC6A6 catalyses a step that precedes the step catalysed by ATP1A1 [PMID 1324004, 2206910, 2430951, 2477373, 2559024, 2838329 and 18 more]; ATP1A2 [PMID 1324004, 2206910, 2430951, 2477373, 2559024, 2838329 and 18 more]; ATP1A3 [PMID 1324004, 2206910, 2430951, 2477373, 2559024, 2838329 and 18 more]; ATP1A4 [PMID 1324004, 2206910, 2430951, 2477373, 2559024, 2838329 and 18 more]; ATP1B1 [PMID 1324004, 2206910, 2430951, 2477373, 2559024, 2838329 and 18 more]; ATP1B2 [PMID 1324004, 2206910, 2430951, 2477373, 2559024, 2838329 and 18 more]; ATP1B3 [PMID 1324004, 2206910, 2430951, 2477373, 2559024, 2838329 and 18 more]; BAAT [PMID 1324004, 2206910, 8010975, 10884298, 11980911, 12719981 and 4 more]; FXYD2 [PMID 2430951, 2477373, 2559024, 2838329, 8010975, 8798450 and 8 more]; GTPBP3 [PMID 12011058, 12370316]; MTO1 [PMID 12011058, 12370316]; NKAIN1; NKAIN2; NKAIN3; NKAIN4; SLC24A2 [PMID 1324004, 2206910, 8010975, 9478004, 10484410, 10662833 and 8 more]; SLC24A3 [PMID 1324004, 2206910, 8010975, 9478004, 10484410, 10662833 and 8 more]; SLC24A4; SLC24A5 [PMID 8010975, 18166528, 23010199, 23364476]; SLC8A1; SLC8A2 [PMID 1324004, 2206910, 2484986, 8010975, 12406570, 12719981 and 4 more].
SLC6A6 controls transport of the chemical sodium(1+) [PMID 8010975]; taurine zwitterion [PMID 8010975].